MNXR207311: reaction in the MetaNetX namespace

Reaction: (S)-carnitine (MNXM1105736) [side 1] + O-butanoyl-(R)-carnitine (MNXM65151) [side 2] = (S)-carnitine (MNXM1105736) [side 2] + O-butanoyl-(R)-carnitine (MNXM65151) [side 1]
Mass and charge balanced. Transport between compartments.

The same reaction in each source database:
- VMH r2438: L-Carnitine [mitochondrion] + butyryl carnitine [cytosol] => L-Carnitine [cytosol] + butyryl carnitine [mitochondrion]
